A drug

Properties
Formula: C17H25NO5. HCl
Exact mass: 359.1500
Mol weight: 359.84

Efficacy
Sympathomimetic

Pathways of the targets
Neuroactive ligand-receptor interaction (hsa04080)
Adrenergic signaling in cardiomyocytes (hsa04261)
Vascular smooth muscle contraction (hsa04270)

Class
Cardiovascular agent
DG01456 Adrenergic receptor agonist
DG01450 alpha-Adrenergic receptor agonist

This drug is Dibutepinephrine hydrochloride (USAN).
KEGG drug D12935

Comment
Emergency treatment of type 1 allergic reactions, including anaphylaxis
